# Zur regulon

Organism: Arthrobacter chlorophenolicus A6
Source: RegPrecise 3
Regulator type: Transcription factor
Regulation mode: repressor
Size: 8 genes in 3 operons
Method: comparative genomics reconstruction; positions are relative to the first gene's start codon

Regulated operons:
- znuB2-COG1520-znuA2-AAur_1965. Site: TGTTGATAATGATTCTTATTA at -37 (score 5.8). Genes: znuB2 (Achl_2858): Zinc ABC transporter, inner membrane permease protein ZnuB; COG1520 (Achl_2857): WD40/YVTN repeat-like-containing domain; znuA2 (Achl_2856): Zinc ABC transporter, periplasmic-binding protein ZnuA; AAur_1965 (Achl_2855): WD40/YVTN repeat-like-containing domain.
- znuA-znuC-znuB. Site: AAATAGGAATGATTCCCATTT at -73 (score 4.7). Genes: znuA (Achl_2376): Zinc ABC transporter, periplasmic-binding protein ZnuA; znuC (Achl_2375): Zinc ABC transporter, ATP-binding protein ZnuC; znuB (Achl_2374): Zinc ABC transporter, inner membrane permease protein ZnuB.
- znuC2. Site: TAATAAGAATCATTATCAACA at -31 (score 5.8). Genes: znuC2 (Achl_2859): Zinc ABC transporter, ATP-binding protein ZnuC.

Biological process: Zinc homeostasis
Effector: Zinc ion, (Zn2+)
Regulator family: FUR
Regulator locus tag: Achl_2373
Regulog: Zur - Micrococcineae
